# ITGB4-S1PR2 complex

Organism: Homo sapiens
Source: CORUM
Cell line: pulmonary artery endothelial cells
Purification: coimmunoprecipitation
Reference: PMID 24851274

The interaction of ITGB4 with either S1PR2 or S1PR3 significantly increased after treatment with sphingosine 1-phosphate (S1P) and hepatocyte growth factor (HGF). Co-immunoprecipitation experiments identified an S1P/HGF-mediated interaction of ITGB4 with both S1PR2 and S1PR3. An in situ proximity ligation assay (PLA) confirmed a direct ITGB4-S1PR3 association induced by S1P/HGF although a direct association was not detectable between S1PR2 and ITGB4. The results suggest S1PR2 translocation to membrane caveolin-enriched microdomains in response to S1P- or HGF results in a complex formation characterized by an indirect association of S1PR2 with ITGB4 through S1PR1 (PMID: 24851274).

Subunits (2):
- ITGB4 (integrin subunit beta 4): Integrin beta-4
- S1PR2 (sphingosine-1-phosphate receptor 2): Sphingosine 1-phosphate receptor 2

Functions: sphingosine-1-phosphate receptor signaling pathway; G protein-coupled receptor signaling pathway; regulation of establishment of endothelial barrier
